One subsystem of iECH74115_1262, a genome-scale metabolic model of Escherichia coli O157:H7 str. EC4115: 117 reactions and 71 genes.

- Silver [cytosol] + H+ [extracellular space] => Silver [extracellular space] + H+ [cytosol]. Silver transport out via proton antiport, encoded by cusC [ECH74115_0653] and cusF [ECH74115_0654] and cusB [ECH74115_0655] and cusA [ECH74115_0656].
- 2 Aerobactin + FADH2 => 2 Aerobactin minus Fe3 + FAD + 2 Fe2+ + 2 H+ in the cytosol. Aerobactin reductase, no gene assigned.
- Aerobactin minus Fe3 [cytosol] + H+ [periplasm] => Aerobactin minus Fe3 [periplasm] + H+ [cytosol]. Aerobactin secretion (to periplasm), no gene assigned.
- Fe2+ [cytosol] + H+ [periplasm] => Fe2+ [periplasm] + H+ [cytosol]. Iron (Fe+2) transport out via proton antiport (periplasm), encoded by fieF [ECH74115_5369].
- 4 Fe2+ + 4 H+ + O2 => 4 Iron (Fe3+) + 2 H2O in the periplasm. Ferroxidase (EC 1.16.3.1), encoded by cueO [ECH74115_0130].
- ATP [cytosol] + Iron (Fe3+) [periplasm] + H2O [cytosol] => ADP [cytosol] + Iron (Fe3+) [cytosol] + H+ [cytosol] + Phosphate [cytosol]. Iron (III) transport via ABC system (periplasm to cytoplasm) (EC 3.6.3.30), no gene assigned.
- ATP [cytosol] + Fe2+ [periplasm] + H2O [cytosol] => ADP [cytosol] + Fe2+ [cytosol] + H+ [cytosol] + Phosphate [cytosol]. Iron (II) transport via ABC system (periplasm), encoded by feoB [ECH74115_4716].
- Fe2+ [periplasm] + H+ [periplasm] => Fe2+ [cytosol] + H+ [cytosol]. Iron (II) transport in via proton symport (periplasm), encoded by mntH [ECH74115_3623].
- Fe2+ [periplasm] => Fe2+ [cytosol]. Iron (+2) transport in via permease (no H+), encoded by zupT [ECH74115_4353].
- 2 Aerobactin + Reduced FMN => 2 Aerobactin minus Fe3 + 2 Fe2+ + FMN + 2 H+ in the cytosol. Aerobactin reductase, no gene assigned.
- 2 Aerobactin + Reduced riboflavin => 2 Aerobactin minus Fe3 + 2 Fe2+ + 2 H+ + Riboflavin in the cytosol. Aerobactin reductase, no gene assigned.
- Aerobactin minus Fe3 + Iron (Fe3+) => Aerobactin in the extracellular space. Aerobactin Fe-loading reaction (spontaneous), spontaneous (no gene).
- Calcium [cytosol] + H+ [periplasm] => Calcium [periplasm] + H+ [cytosol]. Calcium (Ca+2) transport out via proton antiport (periplasm), encoded by ECH74115_1699.
- Calcium [cytosol] + Sodium [periplasm] <=> Calcium [periplasm] + Sodium [cytosol]. Calcium / sodium antiporter (1:1), encoded by ECH74115_4518.
- ATP [cytosol] + Cu+ [cytosol] + H2O [cytosol] => ADP [cytosol] + Cu+ [periplasm] + H+ [cytosol] + Phosphate [cytosol]. Copper (Cu +1) ABC transporter (periplasm) (EC 3.6.3.54), encoded by copA [ECH74115_0577].
- 4 Cu+ + 4 H+ + O2 => 4 Copper + 2 H2O in the periplasm. Cuprous Oxidase (Cu+1) (EC 1.16.3), encoded by cueO [ECH74115_0130].
- Copper [periplasm] => Copper [cytosol]. Copper transport in via permease (no H+), encoded by zupT [ECH74115_4353].
- ATP [cytosol] + Copper [cytosol] + H2O [cytosol] => ADP [cytosol] + Copper [periplasm] + H+ [cytosol] + Phosphate [cytosol]. Copper (Cu+2) ABC transporter (periplasm) (EC 3.6.3.4), encoded by cadA [ECH74115_4789].
- 2 Chloride [periplasm] + H+ [cytosol] => 2 Chloride [cytosol] + H+ [periplasm]. Chloride transport out via proton antiport (2:1) (periplasm), encoded by clcA [ECH74115_0165] or ECH74115_2303.
- Hydrogen cyanide + Thiosulfate => H+ + Sulfite + Thiocyanate in the periplasm. Cyanide sulfurtransferase (periplasmic) (EC 2.8.1.1), encoded by pspE [ECH74115_1950].
- 2 Coprogen + FADH2 => 2 Coprogen unloaded (no Fe(III)) + FAD + 2 Fe2+ + 2 H+ in the cytosol. Coprogen(Fe(III)) reductase, no gene assigned.
- Coprogen unloaded (no Fe(III)) [cytosol] + H+ [periplasm] => Coprogen unloaded (no Fe(III)) [periplasm] + H+ [cytosol]. Coprogen unloaded secretion, no gene assigned.
- Coprogen unloaded (no Fe(III)) [periplasm] + H+ [periplasm] => Coprogen unloaded (no Fe(III)) [extracellular space] + H+ [cytosol]. Coprogen unloaded secretion (extracellular), no gene assigned.
- Coprogen unloaded (no Fe(III)) + Iron (Fe3+) => Coprogen in the extracellular space. Coprogen Fe-loading reaction (spontaneaous), spontaneous (no gene).
- 2 Coprogen + Reduced FMN => 2 Coprogen unloaded (no Fe(III)) + 2 Fe2+ + FMN + 2 H+ in the cytosol. Coprogen(Fe(III)) reductase, no gene assigned.
- 2 Coprogen + Reduced riboflavin => 2 Coprogen unloaded (no Fe(III)) + 2 Fe2+ + 2 H+ + Riboflavin in the cytosol. Coprogen(Fe(III)) reductase, no gene assigned.
- ATP [cytosol] + Ferrichrome [periplasm] + H2O [cytosol] => ADP [cytosol] + Ferrichrome [cytosol] + H+ [cytosol] + Phosphate [cytosol]. Ferrichrome transport via ABC system (periplasm) (EC 3.6.3.34), encoded by fhuB [ECH74115_0163] and fhuC [ECH74115_0161] and fhuD [ECH74115_0162].
- FADH2 + 2 Ferrichrome => FAD + 2 Fe2+ + 2 Ferrichrome minus Fe(III) + 2 H+ in the cytosol. Ferrichrome reductase, no gene assigned.
- Ferrichrome minus Fe(III) [cytosol] + H+ [periplasm] => Ferrichrome minus Fe(III) [periplasm] + H+ [cytosol]. Ferrichrome (minus Fe) secretion (to periplasm), no gene assigned.
- Ferrichrome minus Fe(III) [periplasm] + H+ [periplasm] => Ferrichrome minus Fe(III) [extracellular space] + H+ [cytosol]. Ferrichrome (minus Fe) secretion (to extracellular), no gene assigned.
- Iron (Fe3+) + Ferrichrome minus Fe(III) => Ferrichrome in the extracellular space. Ferrichrome Fe(III)-loading reaction (spontaneous), spontaneous (no gene).
- 2 Ferrichrome + Reduced FMN => 2 Fe2+ + 2 Ferrichrome minus Fe(III) + FMN + 2 H+ in the cytosol. Ferrichrome reductase, no gene assigned.
- 2 Ferrichrome + Reduced riboflavin => 2 Fe2+ + 2 Ferrichrome minus Fe(III) + 2 H+ + Riboflavin in the cytosol. Ferrichrome reductase, no gene assigned.
- ATP [cytosol] + Fe-enterobactin [periplasm] + H2O [cytosol] => ADP [cytosol] + Fe-enterobactin [cytosol] + H+ [cytosol] + Phosphate [cytosol]. Fe-enterobactin transport via ABC system (periplasm) (EC 3.6.3.34), encoded by fepB [ECH74115_0677] and fepC [ECH74115_0672] and fepD [ECH74115_0675] and fepG [ECH74115_0674].
- Fe-enterobactin + 3 H2O => 3 2,3-dihydroxybenzoylserine + Iron (Fe3+) + 3 H+ in the cytosol. Enterochelin Esterase (Fe containing), encoded by fes [ECH74115_0669].
- FADH2 + 2 Fe-enterobactin => 2 Enterochelin + FAD + 2 Fe2+ + 2 H+ in the cytosol. Fe-enterobactin reduction (Fe(III)-unloading), no gene assigned.
- Enterochelin + 3 H2O => 3 2,3-dihydroxybenzoylserine + 3 H+ in the cytosol. Enterochelin Esterase (EC 3.1.1), encoded by fes [ECH74115_0669].
- Enterochelin + UDPglucose => Enterobactin monoglycosylated + H+ + UDP in the cytosol. Glycosyl transferase, encoded by ECH74115_1369.
- Enterobactin monoglycosylated + UDPglucose => H+ + Salmochelin-S4 + UDP in the cytosol. Glycosyl transferase, encoded by ECH74115_1369.
- Enterochelin + H2O => 2-3-dihydroxybenzoylserine trimer in the cytosol. Enterobactin hydrolase, encoded by fes [ECH74115_0669].
- 2 Fe-enterobactin + Reduced FMN => 2 Enterochelin + 2 Fe2+ + FMN + 2 H+ in the cytosol. Fe-enterobactin reduction (Fe(III)-unloading), no gene assigned.
- 2 Fe-enterobactin + Reduced riboflavin => 2 Enterochelin + 2 Fe2+ + 2 H+ + Riboflavin in the cytosol. Fe-enterobactin reduction (Fe(III)-unloading), no gene assigned.
- Enterochelin [periplasm] + H+ [periplasm] => Enterochelin [extracellular space] + H+ [cytosol]. Enterochelin transport (secretion periplasm), encoded by tolC [ECH74115_4349].
- Enterochelin + Iron (Fe3+) => Fe-enterobactin in the extracellular space. Enterobactin Fe(III) binding (spontaneous), spontaneous (no gene).
- Reduced FMN + Isethionic acid + O2 => FMN + Glycolaldehyde + H2O + H+ + Sulfite in the cytosol. FMNH2-dependent monooxygenase (EC 1.14.14.5), encoded by ssuD [ECH74115_1097].
- Reduced FMN + Methanesulfonate + O2 => Formaldehyde + FMN + H2O + H+ + Sulfite in the cytosol. FMNH2-dependent monooxygenase (methanesulfonate) (EC 1.14.14.34, 1.14.14.5), encoded by ssuD [ECH74115_1097].
- Ethanesulfonate + Reduced FMN + O2 => Acetaldehyde + FMN + H2O + H+ + Sulfite in the cytosol. FMNH2-dependent monooxygenase (ethanesulfonate), encoded by ssuD [ECH74115_1097].
- Butanesulfonate + Reduced FMN + O2 => Butanal + FMN + H2O + H+ + Sulfite in the cytosol. FMNH2-dependent monooxygenase (butanesulfonate) (EC 1.14.14.5), encoded by ssuD [ECH74115_1097].
- Reduced FMN + O2 + Sulfoacetate => FMN + Glyoxylate + H2O + H+ + Sulfite in the cytosol. FMNH2-dependent monooxygenase (sulfoacetate), encoded by ssuD [ECH74115_1097].
- ATP [cytosol] + Generic ferrioxamine-Fe-III [periplasm] + H2O [cytosol] => ADP [cytosol] + Generic ferrioxamine-Fe-III [cytosol] + H+ [cytosol] + Phosphate [cytosol]. Ferroxamine transport via ABC system (periplasm), encoded by fhuB [ECH74115_0163] and fhuC [ECH74115_0161] and fhuD [ECH74115_0162].
- FADH2 + 2 Generic ferrioxamine-Fe-III => FAD + 2 Fe2+ + 2 Ferroxamine minus Fe(3) + 2 H+ in the cytosol. Ferroxamine reductase, encoded by fhuF [ECH74115_5880].
- Ferroxamine minus Fe(3) [cytosol] + H+ [periplasm] => Ferroxamine minus Fe(3) [periplasm] + H+ [cytosol]. Ferroxamine (minus Fe3) secretion (to periplasm), no gene assigned.
- Ferroxamine minus Fe(3) [periplasm] + H+ [periplasm] => Ferroxamine minus Fe(3) [extracellular space] + H+ [cytosol]. Ferroxamine (minus Fe3) secretion (to extracellular), no gene assigned.
- Iron (Fe3+) + Ferroxamine minus Fe(3) => Generic ferrioxamine-Fe-III in the extracellular space. Ferroxamine Fe3-loading reaction (spontaneous), spontaneous (no gene).
- 2 Generic ferrioxamine-Fe-III + Reduced FMN => 2 Fe2+ + 2 Ferroxamine minus Fe(3) + FMN + 2 H+ in the cytosol. Ferroxamine reductase, encoded by fhuF [ECH74115_5880].
- 2 Generic ferrioxamine-Fe-III + Reduced riboflavin => 2 Fe2+ + 2 Ferroxamine minus Fe(3) + 2 H+ + Riboflavin in the cytosol. Ferroxamine reductase, encoded by fhuF [ECH74115_5880].
- ATP [cytosol] + Ferric 2,3-dihydroxybenzoylserine [periplasm] + H2O [cytosol] => ADP [cytosol] + Ferric 2,3-dihydroxybenzoylserine [cytosol] + H+ [cytosol] + Phosphate [cytosol]. Ferric 2,3-dihydroxybenzoylserine transport via ABC system (periplasm), encoded by fepB [ECH74115_0677] and fepC [ECH74115_0672] and fepD [ECH74115_0675] and fepG [ECH74115_0674].
- Ferric 2,3-dihydroxybenzoylserine => 2,3-dihydroxybenzoylserine + Iron (Fe3+) in the cytosol. Release of Fe(III) from ferric 2,3-dihydroxybenzoylserine, no gene assigned.
- ATP [cytosol] + Fe(III)hydroxamate [periplasm] + H2O [cytosol] => ADP [cytosol] + Fe(III)hydroxamate [cytosol] + H+ [cytosol] + Phosphate [cytosol]. Ferric-dicitrate transport via ABC system (periplasm), encoded by fhuB [ECH74115_0163] and fhuC [ECH74115_0161] and fhuD [ECH74115_0162].
- FADH2 + 2 Fe(III)hydroxamate => FAD + 2 Fe2+ + 2 Fe(III)hydoxamate, unloaded + 2 H+ in the cytosol. Fe(III)hydroxamate reductase, no gene assigned.
- Fe(III)hydoxamate, unloaded [cytosol] + H+ [periplasm] => Fe(III)hydoxamate, unloaded [periplasm] + H+ [cytosol]. Fe(III)hydroxamate unloaded secretion, no gene assigned.
- Fe(III)hydoxamate, unloaded [periplasm] + H+ [periplasm] => Fe(III)hydoxamate, unloaded [extracellular space] + H+ [cytosol]. Fe(III)hydroxamate unloaded secretion (extracellular), no gene assigned.
- Iron (Fe3+) + Fe(III)hydoxamate, unloaded => Fe(III)hydroxamate in the extracellular space. Fe(III) hydroxamate Fe-loading reaction (spontaneaous), spontaneous (no gene).
- 2 Fe(III)hydroxamate + Reduced FMN => 2 Fe2+ + 2 Fe(III)hydoxamate, unloaded + FMN + 2 H+ in the cytosol. Fe(III)hydroxamate reductase, no gene assigned.
- 2 Fe(III)hydroxamate + Reduced riboflavin => 2 Fe2+ + 2 Fe(III)hydoxamate, unloaded + 2 H+ + Riboflavin in the cytosol. Fe(III)hydroxamate reductase, no gene assigned.
- Hydrogen sulfide + 2 O2 => 2 H+ + Sulfate in the cytosol. Hydrogen sulfide oxidation, no gene assigned.
- 2 H+ [cytosol] + Magnesium [periplasm] <=> 2 H+ [periplasm] + Magnesium [cytosol]. Magnesium (Mg+2) transport in/out via proton antiport (periplasm), no gene assigned.
- Magnesium [periplasm] => Magnesium [cytosol]. Magnesium (+2) transport in via diffusion, encoded by corA [ECH74115_5256].
- ATP [cytosol] + H2O [cytosol] + Magnesium [periplasm] => ADP [cytosol] + H+ [cytosol] + Magnesium [cytosol] + Phosphate [cytosol]. Magnesium (Mg+2) ABC transporter (ubtake, periplasm) (EC 3.6.3.2), encoded by mgtA [ECH74115_5764].
- ATP [cytosol] + H2O [cytosol] + Molybdate [periplasm] => ADP [cytosol] + H+ [cytosol] + Molybdate [cytosol] + Phosphate [cytosol]. Molybdate transport via ABC system (periplasm) (EC 3.6.3.29), encoded by (modA [ECH74115_0866] and modB [ECH74115_0867] and modC [ECH74115_0868]) or (cysA [ECH74115_3652] and cysT [ECH74115_3654] and cysW [ECH74115_3653] and sbp [ECH74115_5372]) or (cysA [ECH74115_3652] and cysP [ECH74115_3655] and cysT [ECH74115_3654] and cysW [ECH74115_3653]).
- Nitrous oxide [periplasm] <=> Nitrous oxide [cytosol]. Nitrious oxide transport (diffusion), spontaneous (no gene).
- 3 H+ [periplasm] + 2 Sodium [cytosol] => 3 H+ [cytosol] + 2 Sodium [periplasm]. Sodium proton antiporter (H:NA is 1.5) (periplasm), encoded by nhaB [ECH74115_1673].
- 2 H+ [periplasm] + Sodium [cytosol] => 2 H+ [cytosol] + Sodium [periplasm]. Sodium proton antiporter (H:NA is 2) (periplasm), encoded by nhaA [ECH74115_0017].
- H+ [periplasm] + Sodium [cytosol] => H+ [cytosol] + Sodium [periplasm]. Sodium transport out via proton antiport (cytoplasm to periplasm), encoded by mdfA [ECH74115_0995] or ECH74115_1699.
- Ammonium [periplasm] <=> Ammonium [cytosol]. Ammonia reversible transport (periplasm), encoded by amt [ECH74115_0540] (can also be spontaneous).
- Nitric oxide [periplasm] <=> Nitric oxide [cytosol]. NO transport (diffusion), spontaneous (no gene).
- O2 [periplasm] <=> O2 [cytosol]. O2 transport via diffusion (periplasm), spontaneous (no gene).
- ATP [cytosol] + H2O [cytosol] + Mercury charged 2 [cytosol] => ADP [cytosol] + H+ [cytosol] + Mercury charged 2 [periplasm] + Phosphate [cytosol]. Mercury (Hg+2) ABC transporter (periplasm), encoded by cadA [ECH74115_4789].
- H+ [periplasm] + Mercury charged 2 [cytosol] => H+ [cytosol] + Mercury charged 2 [periplasm]. Mercury (Hg+2) transport out via proton antiport (periplasm), encoded by fieF [ECH74115_5369].
- H+ [periplasm] + Phosphate [periplasm] <=> H+ [cytosol] + Phosphate [cytosol]. Phosphate reversible transport via symport (periplasm), encoded by pitA [ECH74115_4839] or ECH74115_4299.
- ATP [cytosol] + H2O [cytosol] + Phosphate [periplasm] => ADP [cytosol] + H+ [cytosol] + 2 Phosphate [cytosol]. Phosphate transport via ABC system (uptake, periplasm) (EC 3.6.3.27), encoded by pstA [ECH74115_5155] and pstB [ECH74115_5154] and pstC [ECH74115_5156] and pstS [ECH74115_5157].
- 2 H+ [periplasm] + Selenate [periplasm] => 2 H+ [cytosol] + Selenate [cytosol]. Selenate transport via proton symport (periplasm), encoded by cysA [ECH74115_3652] and cysP [ECH74115_3655] and cysT [ECH74115_3654] and cysW [ECH74115_3653].
- ATP [cytosol] + H2O [cytosol] + Sulfate [periplasm] => ADP [cytosol] + H+ [cytosol] + Phosphate [cytosol] + Sulfate [cytosol]. Sulfate transport via ABC system (periplasm) (EC 3.6.3.25), encoded by (cysA [ECH74115_3652] and cysP [ECH74115_3655] and cysT [ECH74115_3654] and cysW [ECH74115_3653]) or (modA [ECH74115_0866] and modB [ECH74115_0867] and modC [ECH74115_0868]) or (cysA [ECH74115_3652] and cysT [ECH74115_3654] and cysW [ECH74115_3653] and sbp [ECH74115_5372]).
- H+ [periplasm] + Selenite [periplasm] => H+ [cytosol] + Selenite [cytosol]. Selenite transport via proton symport (periplasm), encoded by cysA [ECH74115_3652] and cysP [ECH74115_3655] and cysT [ECH74115_3654] and cysW [ECH74115_3653].
- 4 Reduced glutathione + 2 H+ + Selenite => Selenodiglutathione + Oxidized glutathione + 3 H2O in the cytosol. Selenate glutathione reductase, no gene assigned.
- Selenodiglutathione + H+ + NADPH => Glutathiolselenolate + Reduced glutathione + NADP+ in the cytosol. Selenate glutathione reductase II, no gene assigned.
- Glutathiolselenolate + NADPH => Reduced glutathione + NADP+ + Selenide in the cytosol. Selenate glutathione reductase III, no gene assigned.
- Arsenate + 2 Reduced glutathione => Arsenite + Oxidized glutathione + H2O in the cytosol. Arsenate reductase (EC 1.20.4.1), encoded by arsC2 [ECH74115_4852] and grxB [ECH74115_1443].
- Sulfur dioxide [periplasm] <=> Sulfur dioxide [cytosol]. SO2 transport via diffusion (periplasm), spontaneous (no gene).
- H+ [periplasm] + Sulfate [periplasm] => H+ [cytosol] + Sulfate [cytosol]. Sulfate transport in via proton symport (periplasm to cytoplasm), encoded by ychM [ECH74115_1687].
- ATP [cytosol] + H2O [cytosol] + Thiosulfate [periplasm] => ADP [cytosol] + H+ [cytosol] + Phosphate [cytosol] + Thiosulfate [cytosol]. Thiosulfate transport via ABC system (periplasm) (EC 3.6.3.25), encoded by (cysA [ECH74115_3652] and cysP [ECH74115_3655] and cysT [ECH74115_3654] and cysW [ECH74115_3653]) or (cysA [ECH74115_3652] and cysT [ECH74115_3654] and cysW [ECH74115_3653] and sbp [ECH74115_5372]).
- ATP [cytosol] + H2O [cytosol] + Tungstate [periplasm] => ADP [cytosol] + H+ [cytosol] + Phosphate [cytosol] + Tungstate [cytosol]. Tungstate transport via ABC system (periplasm) (EC 3.6.3.55), encoded by modA [ECH74115_0866] and modB [ECH74115_0867] and modC [ECH74115_0868].
- ATP [cytosol] + H2O [cytosol] + Salmochelin-S4-Fe-III [periplasm] => ADP [cytosol] + H+ [cytosol] + Phosphate [cytosol] + Salmochelin-S4-Fe-III [cytosol]. Salmochelin S4 Fe III transport via ABC system periplasm, encoded by fepB [ECH74115_0677] and fepC [ECH74115_0672] and fepD [ECH74115_0675] and fepG [ECH74115_0674].
- Iron (Fe3+) + Salmochelin-S4 => Salmochelin-S4-Fe-III in the extracellular space. Salmochelin S4 Fe III binding spontaneous, spontaneous (no gene).
- Iron (Fe3+) + Salmochelin-S2 => Salmochelin-S2-Fe-III in the extracellular space. Salmochelin s2 Fe III sequestration, spontaneous (no gene).
- ATP [cytosol] + H2O [cytosol] + Salmochelin-S2-Fe-III [periplasm] => ADP [cytosol] + H+ [cytosol] + Phosphate [cytosol] + Salmochelin-S2-Fe-III [cytosol]. Salmochelin s2 Fe III transport via ABC system periplasm, encoded by fepB [ECH74115_0677] and fepC [ECH74115_0672] and fepD [ECH74115_0675] and fepG [ECH74115_0674].
- ATP [cytosol] + Cadmium [cytosol] + H2O [cytosol] => ADP [cytosol] + Cadmium [periplasm] + H+ [cytosol] + Phosphate [cytosol]. Cadmium (Cd+2) ABC transporter (periplasm) (EC 3.6.3.46, 3.6.3.3), encoded by cadA [ECH74115_4789].
- Cadmium [periplasm] => Cadmium [cytosol]. Cadmium (+2) transport in via permease (no H+), encoded by zupT [ECH74115_4353].
- Cadmium [cytosol] + H+ [periplasm] => Cadmium [periplasm] + H+ [cytosol]. Cadmium (Cd+2) transport out via proton antiport (periplasm), encoded by fieF [ECH74115_5369] or zitB [ECH74115_0853].
- ATP [cytosol] + Co2+ [cytosol] + H2O [cytosol] => ADP [cytosol] + Co2+ [periplasm] + H+ [cytosol] + Phosphate [cytosol]. Cobalt (Co+2) ABC transporter (periplasm), encoded by cadA [ECH74115_4789].
- Co2+ [periplasm] => Co2+ [cytosol]. Cobalt transport in via permease (no H+), encoded by zupT [ECH74115_4353] or corA [ECH74115_5256].
- Co2+ [cytosol] + H+ [periplasm] => Co2+ [periplasm] + H+ [cytosol]. Cobalt (Co+2) transport out via proton antiport (periplasm), encoded by zitB [ECH74115_0853] or fieF [ECH74115_5369].
- ATP [cytosol] + H2O [cytosol] + Potassium [periplasm] => ADP [cytosol] + H+ [cytosol] + Potassium [cytosol] + Phosphate [cytosol]. Potassium ABC transporter (periplasm) (EC 3.6.3.10, 3.6.3.12), encoded by kdpA [ECH74115_0791] and kdpB [ECH74115_0790] and kdpC [ECH74115_0789].
- H+ [periplasm] + Potassium [cytosol] => H+ [cytosol] + Potassium [periplasm]. Potassium transport out via proton antiport (periplasm), encoded by ECH74115_1699 or mdfA [ECH74115_0995] or kefC [ECH74115_0051].
- H+ [periplasm] + Potassium [periplasm] => H+ [cytosol] + Potassium [cytosol]. Potassium transport in via proton symport (periplasm), encoded by (sapD [ECH74115_1932] and trkA [ECH74115_4612] and trkH [ECH74115_5288]) or kch [ECH74115_1737] or kup [ECH74115_5183].
- H+ [periplasm] + Manganese [cytosol] => H+ [cytosol] + Manganese [periplasm]. Manganese (Mn+2) transport out via proton antiport (periplasm), encoded by fieF [ECH74115_5369] or zitB [ECH74115_0853].
- Manganese [periplasm] => Manganese [cytosol]. Manganese transport in via permease (no H+), encoded by zupT [ECH74115_4353].
- ATP [cytosol] + H2O [cytosol] + Nickel [cytosol] => ADP [cytosol] + H+ [cytosol] + Nickel [periplasm] + Phosphate [cytosol]. Nickle (Ni+2) ABC transporter (periplasm) (EC 3.6.3.24), encoded by cadA [ECH74115_4789].
- Nickel [periplasm] => Nickel [cytosol]. Nickel (+2) transport in via permease (no H+), encoded by corA [ECH74115_5256].
- H+ [periplasm] + Nickel [cytosol] => H+ [cytosol] + Nickel [periplasm]. Nickle (Ni+2) transport out via proton antiport (periplasm), encoded by fieF [ECH74115_5369] or zitB [ECH74115_0853].
- ATP [cytosol] + H2O [cytosol] + Nickel [periplasm] => ADP [cytosol] + H+ [cytosol] + Nickel [cytosol] + Phosphate [cytosol]. Nickel transport via ABC system (uptake, periplasm) (EC 3.6.3.24), encoded by (nikA [ECH74115_4816] and nikB [ECH74115_4817] and nikC [ECH74115_4818] and nikD [ECH74115_4819] and nikE [ECH74115_4820]) or mgtA [ECH74115_5764].
- H+ [periplasm] + Nitrite [periplasm] <=> H+ [cytosol] + Nitrite [cytosol]. Nitrite transport in via proton symport, reversible (periplasm), encoded by nirC [ECH74115_4678] or narK [ECH74115_1707].
- Nitrite [cytosol] + Nitrate [periplasm] => Nitrite [periplasm] + Nitrate [cytosol]. Nitrate transport in via nitrite antiport (periplasm), encoded by narK [ECH74115_1707].
- ATP [cytosol] + H2O [cytosol] + Zinc [cytosol] => ADP [cytosol] + H+ [cytosol] + Phosphate [cytosol] + Zinc [periplasm]. Zinc (Zn+2) ABC transporter, efflux (periplasm) (EC 3.6.3.5), encoded by cadA [ECH74115_4789].
- Zinc [periplasm] => Zinc [cytosol]. Zinc transport in via permease (no H+), encoded by zupT [ECH74115_4353].
- H+ [periplasm] + Zinc [cytosol] => H+ [cytosol] + Zinc [periplasm]. Zinc (Zn+2) transport out via proton antiport (periplasm), encoded by fieF [ECH74115_5369] or zitB [ECH74115_0853].
- ATP [cytosol] + H2O [cytosol] + Zinc [periplasm] => ADP [cytosol] + H+ [cytosol] + Phosphate [cytosol] + Zinc [cytosol]. Zinc (Zn+2) transport via ABC system (periplasm) (EC 3.6.3.5), encoded by znuA [ECH74115_2593] and znuB [ECH74115_2595] and znuC [ECH74115_2594].

Subsystem: Inorganic Ion Transport and Metabolism